MIBiG BGC0000350: ET-743

Organism: uncultured organism (NCBI taxon 155900)
Biosynthetic class: NRPS, Type I (release by reductive release)
Locus: HQ609499.1. Evidence linking the locus to the compound: Enzymatic assays
Annotation: completeness partial, quality questionable.

Compounds
- ET-743: C39H43N3O11S, 761.2618 Da; SMILES CC1=C(C(=C2[C@@H]3[C@@H]4[C@H]5C6=C([C@@H](N4[C@H]([C@@H](N3C)CC2=C1)O)COC(=O)[C@@]7(CS5)C8=CC(=C(C=C8CCN7)O)OC)C9=C(C(=C6OC(=O)C)C)OCO9)O)OC; bioactivity: cytotoxic

Assembly line
Module 0 on etua3 (NRPS type1): condensation - adenylation selecting fatty acid [Structure-based inference]
Module 1 on etua3 (NRPS type1): condensation - adenylation selecting cysteine [Sequence-based prediction]
Module 2 on etua1 (NRPS type1): condensation - adenylation selecting glycolic acid [Sequence-based prediction]
Module 3 on etua2 (NRPS type1): adenylation selecting 3-hydroxy-O-methyl-5-methyltyrosine [Structure-based inference [PMID 21875091]]. iterative

Genes, in cluster order
- ETU_000001 (ADQ55468.1): acetyl-CoA carboxylase biotin carboxylase subunit. predicted role: biosynthetic, additional; domains ATP-grasp_3, ATP-grasp, Dala_Dala_lig_C
- ETU_000002 (ADQ55469.1): acetyl-CoA carboxylase biotin carboxyl carrier protein subunit
- ETU_000003 (ADQ55470.1): Mg-dependent DNase
- ETU_000004 (ADQ55471.1): DNA polymerase III delta prime subunit
- ETU_000005 (ADQ55472.1): hypothetical 29 kDa protein
- ETU_000006 (ADQ55473.1): SAM-dependent methyltransferase. predicted role: biosynthetic, additional; domains PCMT
- etua1 (ETU_000007, ADQ55474.1): NRPS. role: scaffold biosynthesis; domain order Condensation_LCL - PCP
- etua2 (ETU_000008, ADQ55475.1): NRPS. role: scaffold biosynthesis; domain order Condensation_LCL - AMP-binding - PCP - TD
- etua3 (ETU_000009, ADQ55476.1): NRPS. role: scaffold biosynthesis; domain order AMP-binding - Condensation_Starter - AMP-binding - PCP
- ETU_000010 (ADQ55477.1): pyruvate dehydrogenase E1 component. predicted role: biosynthetic, additional
- ETU_000011 (ADQ55478.1): pyruvate dehydrogenase E2 component
- ETU_000012 (ADQ55479.1): FAD-binding monooxygenase. predicted role: biosynthetic, additional
- ETU_000013 (ADQ55480.1): O-methyltransferase family 3. predicted role: biosynthetic, additional; domains Methyltransf_3, PCMT
- ETU_000014 (ADQ55481.1): catechol hydroxylase
- ETU_000015 (ADQ55482.1): transcriptional regulator MerR family
- ETU_000016 (ADQ55483.1): penicillin acylase
- ETU_000017 (ADQ55484.1): aspartyl glutamyl-tRNA Asn Gln amidotransferase subunit B
- ETU_000018 (ADQ55485.1): aspartyl glutamyl-tRNA Asn Gln amidotransferase subunit A. predicted role: biosynthetic, additional
- ETU_000019 (ADQ55486.1): aspartyl glutamyl-tRNA Asn Gln amidotransferase subunit C
- ETU_000020 (ADQ55487.1): peptidase U62
- ETU_000021 (ADQ55488.1): shikimate kinase I
- ETU_000022 (ADQ55489.1): DnaK suppressor protein
- ETU_000023 (ADQ55490.1): putative drug_metabolite transporter superfamily protein. predicted role: transport
- polA (ETU_000024, ADQ55491.1): DNA polymerase I
- ETU_000025 (ADQ55492.1): hypothetical protein

References: PMID 21875091